Regulon: T-box(Asn) regulon
Species: Macrococcus caseolyticus JCSC5402
Database: RegPrecise 3
Biological process: Amino acid metabolism
Effector: Asn-tRNA
Regulator family: RF00230
Regulog: T-box(Asn) - Staphylococcaceae
Regulator type: RNA regulatory element
Size: 2 genes in 1 operons
Method: comparative genomics reconstruction; positions are relative to the first gene's start codon

Regulated operons:
- hisS-aspS. Element: ATATCAACCGTTATG... at -251 (score 85.9). Genes: hisS (MCCL_1268): Histidyl-tRNA synthetase (EC 6.1.1.21); aspS (MCCL_1267): Aspartyl-tRNA synthetase (EC 6.1.1.12).
